Target: PPBP
Organism: Homo sapiens
Identifier: P02775
Protein name: Platelet basic protein

Regulation collected from pathway and interaction resources:
1. CTSG (Cathepsin G) activates PPBP [HINT, HPRD, SPIKE, Wang; PMID 1387511, 1873479, 16189514]
2. SPI1 (Transcription factor PU.1) acts on PPBP [SPIKE; PMID 9334192]
3. Signalling regulators without a cited paper, each activates PPBP: CTRL, PDGFA [Wang]
4. SPI1 (Transcription factor PU.1) induces transcription of PPBP [DoRothEA-A, HOCOMOCO, PAZAR, RegNetwork, TFactS, TRED, DoRothEA confidence A; PMID 9334192]
5. TBP (TATA-box-binding protein) induces transcription of PPBP [TRRUST, DoRothEA confidence D; PMID 7958954]
6. Binding partners, no direction known: CELF1 [HPRD, SPIKE; PMID 16169070]; COPS7A [HPRD, SPIKE; PMID 16169070]; COX17 [HPRD, SPIKE; PMID 16169070]; DMWD [HPRD, SPIKE; PMID 16169070]; EFNA1 [HPRD, Lit-BM-17, SPIKE; PMID 16169070, 21900206]; PMAIP1 [HPRD, SPIKE; PMID 16169070]; PPBP [HINT, HPRD, InnateDB; PMID 7706245, 8051099, 9047370, 8195702]; SCFD1 [HPRD, SPIKE; PMID 16169070]; STRN4 [HPRD, SPIKE; PMID 16169070]

Intercellular roles and location: extracellular, intracellular, ligand, secreted